Pathway figure: Versatile roles of polyamines in improving abiotic stress tolerance of plants
Paper: Versatile roles of polyamines in improving abiotic stress tolerance of plants. Jinhua Shao, et al. Front Plant Sci. 2022;13:1003155. PMC9606767, F1

Caption: Schematic presentation of polyamines biosynthetic pathway. There are three routes of putrescine synthesis from arginine (route 1), ornithine (route 2), and methionine (route 3) followed by multiple sequential steps, resultant putrescine converts into spermidine which in turn produce spermine.
